Pathway figure: Main metabolic pathway involved on the activation, proliferation, and differentiation of CD4+ T cells, and targets for metabolic modulators
Paper: Metabolic Modulators in Cardiovascular Complications of Systemic Lupus Erythematosus. Sofía Miñano, et al. Biomedicines. 2023 Dec;11(12). PMC10741086, F2
Automatic matches of the figure's words to Homo sapiens gene names (unchecked): SLC2A1, PFKFB3, PFKM, ATP8A2, APRT, MFAP1, PRKAA1, PRKAA2, PRKAB1, PRKAB2, PRKAG1, PRKAG2, PRKAG3, GLS, PDP1, DLAT, DLD, PDHA1, PDHA2, PDHB, PDHX, PDK1, PDK2, PDK3, PDK4

Caption: Main metabolic pathway involved on the activation, proliferation, and differentiation of CD4+ T cells, and targets for metabolic modulators. AMPK, AMP-activated protein kinase; BPTES, bis-2-(5-phenylacetamido-1,3,4-thiadiazol-2-yl)ethyl sulfide; CoQ, coenzyme Q10; 2 DG, 2-deoxy-D-glucose; Gls1, Glutaminase 1; HK, hexokinase; PDH, Pyruvate dehydrogenase; PDK, Pyruvate dehydrogenase kinase; PFK1, Phosphofructokinase-1; PFKFB3, 6-phosphofructo-2-kinase/fructose-2,6-bisphosphatase; 3 PO, 3-(3-pyridinyl)-1-(4-pyridinyl)-2-propen-1-one; TCA cycle, tricarboxylic acid cycle; mTORC1, Mammalian target of rapamycin complex 1
